vadadustat
Type: synthetic organic, approved drug

Targets:
- egl-9 family hypoxia inducible factor 1 [EGLN1] (inhibitor, inhibition; pIC50 7.5; human; PMID 29435217, 30737136)
- egl-9 family hypoxia inducible factor 2 [EGLN2] (inhibitor, inhibition; human; PMID 29712435)